Ortholog: transmembrane and immunoglobulin domain-containing protein 2
KEGG ortholog K16668
Symbol: TMIGD2, IGPR1

Functional classification
- KEGG Orthology (KO) > Not Included in Pathway or Brite > Unclassified: signaling and cellular processes > Signaling proteins

Genes in model organisms
- Homo sapiens (human): TMIGD2

References
- Rahimi N et al. Identification of IGPR-1 as a novel adhesion molecule involved in angiogenesis. Mol Biol Cell 23:1646-56 (2012) doi:10.1091/mbc.E11-11-0934
